SNARE complex (Stx1a, Snap25, Vamp2)
Rattus norvegicus, CORUM

SNARE (N-ethylmaleimide-sensitive factor attachment protein receptor) complexes are responsible for membrane fusion in the secretory pathway.

Functions: vesicle fusion; synaptic vesicle transport; synaptic vesicle exocytosis
Cell line: brain
Purification: coimmunoprecipitation
Reference: PMID 8824312

Subunits (3):
- Snap25 (synaptosome associated protein 25): Synaptosomal-associated protein 25
- Stx1a (syntaxin 1A): Syntaxin-1A
- Vamp2 (vesicle-associated membrane protein 2): Vesicle-associated membrane protein 2
